Pathway figure: Antiandrogenic Effects of a Polyphenol in Carex kobomugi through Inhibition of Androgen Synthetic Pathway and Downregulation of Androgen Receptor in Prostate Cancer Cell Lines
Paper: Antiandrogenic Effects of a Polyphenol in Carex kobomugi through Inhibition of Androgen Synthetic Pathway and Downregulation of Androgen Receptor in Prostate Cancer Cell Lines. Yudai Kudo, et al. Int J Mol Sci. 2022 Nov;23(22):14356. PMC9696374, S1

Caption: Synthesis of KC-A.
